Drug: Histrelin acetate
KEGG drug D02116
Also called: Vantas (TN); Supprelin (TN)

Properties
  Formula: C66H86N18O12. C2H4O2. H2O
  Exact mass: 1400.6990
  Mol weight: 1401.57

Efficacy
  Antineoplastic, Gonadotropin-releasing hormone receptor agonist

Diseases
  Prostate cancer
  Central precocious puberty

Targets
  GNRHR

Pathways of the targets
  Neuroactive ligand-receptor interaction (hsa04080)
  GnRH signaling pathway (hsa04912)

Class
  Hormonal agent
  DG01494  Gonadotropin-releasing hormone receptor agonist

Classification
  Anatomical Therapeutic Chemical (ATC) classification > L ANTINEOPLASTIC AND IMMUNOMODULATING AGENTS > L02 ENDOCRINE THERAPY > L02A HORMONES AND RELATED AGENTS > L02AE Gonadotropin releasing hormone analogues > L02AE05 Histrelin
  Drug groups > Hormonal agent > DG01494  Gonadotropin-releasing hormone receptor agonist > DG00733  Histrelin
  Target-based classification of drugs > G Protein-coupled receptors > Rhodopsin family > Gonadotropin-releasing hormone > GNRHR

Comment
  ATC code: L02AE05
  Chemical structure group: DG00733
  Product (DG00733): D02116<US>

Cross-references
  PubChem: 7849177
  LigandBox: D02116
